An enzyme

[Reaction]
dimethylsulfide + menaquinone + H2O = dimethylsulfoxide + menaquinol

[Reactions in KEGG]
Dimethyl sulfide + Menaquinone + H2O <=> Dimethyl sulfoxide + Menaquinol (R09501)

[Substrates]
dimethylsulfide; menaquinone; H2O

[Products]
dimethylsulfoxide; menaquinol

[Pathways]
Sulfur metabolism (map00920)
Metabolic pathways (map01100)
Microbial metabolism in diverse environments (map01120)

This enzyme is respiratory dimethylsulfoxide reductase.
EC 1.8.5.3
Class: Oxidoreductases > Acting on a sulfur group of donors > With a quinone or similar compound as acceptor
Systematic name: dimethyl sulfide:menaquinone oxidoreductase
Also called: dmsABC (gene names); DMSO reductase (ambiguous); dimethylsulfoxide reductase (ambiguous)

[Comment]
The enzyme participates in bacterial electron transfer pathways in which dimethylsulfoxide (DMSO) is the terminal electron acceptor. It is composed of three subunits - DmsA contains a bis(guanylyl molybdopterin) cofactor and a [4Fe-4S] cluster, DmsB is an iron-sulfur protein, and DmsC is a transmembrane protein that anchors the enzyme and accepts electrons from the quinol pool. The electrons are passed through DmsB to DmsA and on to DMSO. The enzyme can also reduce pyridine-N-oxide and trimethylamine N-oxide to the corresponding amines with lower activity.

[Orthologs]
anaerobic dimethyl sulfoxide reductase subunit A (dmsA, K07306): E. coli dmsA

[History]
EC 1.8.5.3 created 2011, modified 2019

[References]
Daruwala R and Meganathan R. Dimethyl sulfoxide reductase is not required for trimethylamine N-oxide reduction in Escherichia coli. FEMS Microbiol Lett 67:255-9 (1991) PMID:1769531
Miguel L and Meganthan R. Electron donors and the quinone involved in dimethyl sulfoxide reduction in Escherichia coli. Curr Microbiol 22:109-115 (1991)
Simala-Grant JL and Weiner JH. Kinetic analysis and substrate specificity of Escherichia coli dimethyl sulfoxide reductase. Microbiology 142 ( Pt 11):3231-9 (1996) PMID:8969520
Rothery RA et al. Interactions between the molybdenum cofactor and iron-sulfur clusters of Escherichia coli dimethylsulfoxide reductase. J Biol Chem 274:13002-9 (1999) PMID:10224050
